MNXR201452: reaction in the MetaNetX namespace

Reaction: 2-oxoglutarate + an N(1)-ethyl-2'-deoxyadenosine in single-stranded DNA + O2 = CO2 + a 2'-deoxyadenosine in single-stranded DNA + succinate + acetaldehyde
Not balanced or not checked.
Compounds:
- 2-oxoglutarate (MNXM1368744; chebi:16810), C5H4O5, charge -2, SMILES O=C([O-])CCC(=O)C(=O)[O-]
- an N(1)-ethyl-2'-deoxyadenosine in single-stranded DNA (MNXM1563320; rheaG:17899)
- O2 (MNXM735438; chebi:15379), O2, charge 0, SMILES O=O
- CO2 (MNXM13; chebi:16526), CO2, charge 0, SMILES O=C=O
- a 2'-deoxyadenosine in single-stranded DNA (MNXM1563318; rheaG:17896)
- succinate (MNXM25; chebi:30031), C4H4O4, charge -2, SMILES O=C([O-])CCC(=O)[O-]
- acetaldehyde (MNXM75; chebi:15343), C2H4O, charge 0, SMILES CC=O

The same reaction in each source database:
- Rhea 70451: an N(1)-ethyl-2'-deoxyadenosine in single-stranded DNA + 2-oxoglutarate + O2 = a 2'-deoxyadenosine in single-stranded DNA + acetaldehyde + succinate + CO2 + H(+)
